Systematic association of the MSC components with mTOR and DNA repair pathways
Evolution of the multi-tRNA synthetase complex and its role in cancer. Do Young Hyeon, et al. J Biol Chem. 2019 Apr 5;294(14):5340-5351. PMC6462501, Figure 5

Systematic association of the MSC components with mTOR and DNA repair pathways. Network models describing interactions of MSC–ARS/AIMPs with molecules involved in the mTOR signaling (A) and HR-based DNA repair pathways (B) in H. sapiens. Pink diamonds and orange circles represent MSC–ARS/AIMPs and their interactors in the pathways, respectively. Pink lines are the interactions between MSC–ARS/AIMPs and their interactors in the two pathways. Gray lines indicate the known interactions among the cellular factors in the pathways. Known activation (arrows) and inhibition (inhibition symbols) information obtained from Kyoto Encyclopedia of Genes and Genomes (KEGG) pathway database and the previous literature are denoted with black lines. Solid and dashed lines are direct and indirect interactions between the molecules, respectively. Active interactions between the pairs of MSC–ARS/AIMPs and the molecules in the pathways with significant mRNA expression–survival correlations are highlighted with thick pink lines. See supporting information for methodological details. ATP6V1A/B2/D/E1/F are the components of ATPases in phagosomes or lysosomes (A). QRS interacts with MRE11, a component of MRN complex involved in the initial processing of double-strand DNA breaks before HR-based DNA repair. EPRS and DRS interact with RPA1/2/3 that prevent ssDNA from winding back before HR-based DNA repair. QRS, LRS, and AIMP3 interact with H2AFX, ABL1, and ATR, respectively, which are involved in RAD51-mediated heteroduplex formation during HR-based DNA repair. QRS interacts with XRCC3 and DDX1 involved in DNA extension during HR-based DNA repair (B).

Text mining of the figure suggests these Homo sapiens genes: TNFRSF1A, INSR, PIK3R1, PIK3R3, ATM, IKBKB, GRB2, PRKAA2, AKT3, RAF1, GSK3B, MAPK1, GOLPH3, AIMP2, MTOR, RHEB, ATP6V1E1, ATP6V1F, RRAGD, PML, AIMP1, SGK1, EIF4G1, EIF4A2, ABL1, RPA1, RPA2, RPA3, ATR, TP53, RAD51, DDX1, XRCC3
